Target pathways and overall engineering strategies for efficient heme synthesis
Compartmentalization of heme biosynthetic pathways into yeast mitochondria enhances heme production. Jae Yoon Won, et al. NPJ Sci Food. 2025;9(NA). PMC12098746, F1

A In wild-type Saccharomyces cerevisiae, the heme biosynthetic pathway is bifurcated between the cytoplasm and mitochondria. Blue arrows depict transport across mitochondrial membranes. B In engineered S. cerevisiae, heme was synthesized via the protoporphyrin-dependent and coproporphyrin-dependent pathways. The coproporphyrin-dependent pathway, which is not present in the wild type, was completed by introducing HemQ from Gram-positive bacteria. In addition, the complete pathways were targeted to mitochondria by attaching mitochondria targeting sequences (MTSs) at the N-terminus of HEM2, HEM3, HEM4, HEM12, and HemQ

Candidate Homo sapiens genes, from OCR of the figure and alias matching: NCKAP1, NCKAP1L, CDKN2A, S100A4, SAI1, TIMM8A, MLRL
